Pathway: pyridoxine 5'-phosphate biosynthesis
Organism: Ralstonia nicotianae (strain ATCC BAA-1114 / GMI1000) (Ralstonia solanacearum)

Class: Cofactor biosynthesis

Sub-pathway: pyridoxine 5'-phosphate from D-erythrose 4-phosphate
Step 3 of 5: Phosphoserine aminotransferase, gene serC (RSc0903), UniProt Q8Y0Z0, EC 2.6.1.52
  O-phospho-L-serine + 2-oxoglutarate = 3-phosphooxypyruvate + L-glutamate [RHEA:14329]
  4-(phosphooxy)-L-threonine + 2-oxoglutarate = (R)-3-hydroxy-2-oxo-4-phosphooxybutanoate + L-glutamate [RHEA:16573]
  Cofactors: pyridoxal 5'-phosphate
  Location: Cytoplasm
  Evidence for the pathway: by sequence model
Step 4 of 5: 4-hydroxythreonine-4-phosphate dehydrogenase, gene pdxA (RSc0517), UniProt P58714, EC 1.1.1.262
  4-(phosphooxy)-L-threonine + NAD(+) = 3-amino-2-oxopropyl phosphate + CO2 + NADH [RHEA:32275]
  Cofactors: Zn(2+), Mg(2+), Co(2+)
  Location: Cytoplasm
  Function: Catalyzes the NAD(P)-dependent oxidation of 4-(phosphooxy)-L-threonine (HTP) into 2-amino-3-oxo-4-(phosphooxy)butyric acid which spontaneously decarboxylates to form 3-amino-2-oxopropyl phosphate (AHAP).
  Evidence for the pathway: by sequence model
Step 5 of 5: Pyridoxine 5'-phosphate synthase, gene pdxJ (RSc1066), UniProt Q8Y0H8, EC 2.6.99.2
  3-amino-2-oxopropyl phosphate + 1-deoxy-D-xylulose 5-phosphate = pyridoxine 5'-phosphate + phosphate + 2 H2O + H(+) [RHEA:15265]
  Location: Cytoplasm
  Function: Catalyzes the complicated ring closure reaction between the two acyclic compounds 1-deoxy-D-xylulose-5-phosphate (DXP) and 3-amino-2-oxopropyl phosphate (1-amino-acetone-3-phosphate or AAP) to form pyridoxine 5'-phosphate (PNP) and inorganic phosphate.
  Evidence for the pathway: by sequence model
